Regulon: yybP-ykoY regulon
Species: Synechococcus sp. JA-3-3Ab
Database: RegPrecise 3
Regulator family: RF00080
Regulog: yybP-ykoY - Cyanobacteria
Regulator type: RNA regulatory element
Size: 2 genes in 2 operons
Method: comparative genomics reconstruction; positions are relative to the first gene's start codon

Regulated operons:
Operon COG2119
  Element: ATTCAGGCTAGAAAG... at -227 (score 57.9)
  COG2119 (CYA_0706): Transmembrane protein, COG2119
Operon COG2119
  Element: CATTCAGACGGAAAG... at -227 (score 58.9)
  COG2119 (CYA_0678): Transmembrane protein, COG2119
